Possible Homo sapiens genes, matched automatically to the figure's text: IRS2, IRS4, GAB1

Caption: The nocturnal increases in melatonin levels during the night activated MT1signaling which affect the transcription of the genes that are responsible for the assembly and the activity of P13K and thus glucose uptake.
Paper: Nocturnal activation of melatonin receptor type 1 signaling modulates diurnal insulin sensitivity via regulation of PI3K activity. Sharon Owino, et al. J Pineal Res. ;64(3):10.1111/jpi.12462. PMC5843510, F8
Pathway figure: Nocturnal activation of melatonin receptor type 1 signaling modulates diurnal insulin sensitivity via regulation of PI3K activity
